Pathway figure: Colorectal tumorigenesis in proximal/whole-colon and distal serrated polyposis
Paper: Serrated polyposis associated with a family history of colorectal cancer and/or polyps: The preferential location of polyps in the colon and rectum defines two molecular entities. Patrícia Silva, et al. Int J Mol Med. 2016 Sep;38(3):687-702. PMC4990292, F1
Automatic matches of the figure's words to Homo sapiens gene names (unchecked): KRAS, BRAF, HP, ACF, MGMT, APC, BRAP
Automatic matches of the figure's words to Mus musculus gene names (unchecked): Kras, Braf, Hp, Mgmt, Apc, Brap

Caption: Proposed pathways for colorectal tumorigenesis in proximal/whole-colon (upper panel) and distal serrated polyposis (SPP) associated with a family history of SPP and/or polyps/colorectal cancer (SPP-FHP/CRC) (bottom panel). Both of these forms may follow a KRAS (alternate) or a BRAF (serrated) pathway, (A and B), respectively, in the upper and lower panels. In addition, in distal SPP, an adenomatous polyposis coli (APC) (traditional) pathway may also occur [(C) in bottom panel]. Each lesion or molecular alteration in these proposed pathways is hypothesized based on the results obtained in the present study and we do not exclude that, in some cases, some of these molecular alterations may not occur, or even that other molecular alterations may also be found. The steps involving lesions that were not analyzed in this study and about which we have previously published information are represented by broken arrows. In some pathways a broken line was used to represent the increase in microsatellite instability (MSI) with tumor progression, to suggest a lower frequency in those cases. Ca, carcinoma; H P, hyperplastic polyp; MMR, mismatch repair; SSA, sessile serrated adenoma; TA, tubular adenoma; TSA, traditional serrated adenoma; TVA, tubulovillous adenoma.
